A KEGG ortholog group

Pathways
* Phagosome (map04145)
* Motor proteins (map04814)
* Salmonella infection (map05132)

Functional classification
* KEGG Orthology (KO) > Brite Hierarchies > Protein families: signaling and cellular processes > Cilium and associated proteins
* KEGG Orthology (KO) > Brite Hierarchies > Protein families: signaling and cellular processes > Cytoskeleton proteins
* Cilium and associated proteins > Motile cilia and associated proteins > Dynein arm
* Cytoskeleton proteins > Eukaryotic cytoskeleton proteins > Microtubules > Tubulin-binding proteins > Dyneins

This ortholog is dynein light chain Tctex-type 1/3.
KEGG ortholog K10420
Symbol: DYNLT1_3

Genes in model organisms
* Homo sapiens (human): DYNLT3, DYNLT1
* Mus musculus (house mouse): Dynlt1f, Dynlt1c, Dynlt1a, Dynlt1b, Dynlt3
* Drosophila melanogaster (fruit fly): Dlc90F
* Caenorhabditis elegans (nematode): dylt-1
* Rattus norvegicus (rat): Dynlt3, Dynlt1
* Danio rerio (zebrafish): dynlt1a, dynlt3, dynlt1b

References
* Vlach J et al. D-retrovirus morphogenetic switch driven by the targeting signal accessibility to Tctex-1 of dynein. Proc Natl Acad Sci U S A 105:10565-70 (2008) doi:10.1073/pnas.0801765105
